MNXR181870: aldehyde dehydrogenase [NAD(P)+]

Reaction: NADH (MNXM10) + (3E,5Z)-tetradecadienoate (MNXM14487) = tetradecanal (MNXM13002) + NAD(+) (MNXM8) + H2O (WATER)
Not balanced or not checked.
Compounds:
- NADH (MNXM10; chebi:57945), C21H27N7O14P2, charge -2, SMILES NC(=O)C1=CN([C@@H]2O[C@H](COP(=O)([O-])OP(=O)([O-])OC[C@H]3O[C@@H](N4C=NC5=C4N=CN=C5N)[C@H](O)[C@@H]3O)[C@@H](O)[C@H]2O)C=CC1
- (3E,5Z)-tetradecadienoate (MNXM14487; chebi:71590), C14H23O2, charge -1, SMILES CCCCCCCC/C=C\C=C\CC(=O)[O-]
- tetradecanal (MNXM13002; chebi:84067), C14H28O, charge 0, SMILES CCCCCCCCCCCCCC=O
- NAD(+) (MNXM8; chebi:57540), C21H26N7O14P2, charge -1, SMILES NC(=O)C1=CC=C[N+]([C@@H]2O[C@H](COP(=O)([O-])OP(=O)([O-])OC[C@H]3O[C@@H](N4C=NC5=C4N=CN=C5N)[C@H](O)[C@@H]3O)[C@@H](O)[C@H]2O)=C1
- H2O (WATER; mnx:WATER), H2O, charge 0, SMILES [H]O[H]
EC numbers: 1.2.1.5 (aldehyde dehydrogenase [NAD(P)(+)])

The same reaction in each source database:
- ModelSEED rxn36559 (aldehyde dehydrogenase [NAD(P)+]; ALDEHYDE-DEHYDROGENASE-NADORNOP+-RXN.c.metaexp.CPD-7886_CPD0-1159_NAD_NADH; ALDH; aldehyde:NAD(P)+ oxidoreductase): H2O + NAD + tetradecanal = NADH + 6 H+ + 3,5-tetradecadienoate
